Defective CHSY1 causes TPBS

Organism: Homo sapiens
Source: Reactome R-HSA-3595177

Chondroitin sulfate synthases (CHSY) are involved in the synthesis of chondroitin sulfate, adding alternatingly glucuronate (GlcA) and N-acetylgalactosamine (GalNAc) to the growing chondroitin polymer (Mizumoto et al. 2013). Defects in CHSY1 cause temtamy preaxial brachydactyly syndrome (TPBS; MIM:605282), a syndrome characterized by multiple congenital anomalies, mental retardation, sensorineural deafness, growth retardation and bilateral symmetric digital anomalies mainly in the form of preaxial brachydactyly (literally, shortness of fingers and toes) and hyperphalangism (Temtamy et al. 1998, Race et al. 2010, Tian et al. 2010).
References, PMID: 19952732, 23457301, 21129727, 9823490

Part of: Diseases associated with glycosaminoglycan metabolism

Steps (the source gives no order):

Reaction 1: Defective CHSY1 does not transfer GlcA to chondroitin
Failed reaction: it does not take place, and no products form. Normal inputs: chondroitin(1)-core proteins + UDP-GlcA
Location: Golgi lumen
Defective catalyst: CHSY1 mutants [Golgi membrane], lacking its normal N-acetylgalactosaminyl-proteoglycan 3-beta-glucuronosyltransferase activity (EC 2.4.1.226)
Chondroitin sulfate synthase 1 (CHSY1) (Kitagawa et al. 2001) possesses both beta-1,3-glucuronic acid and beta-1,4-N-acetylgalactosamine transferase activity, adding alternatingly the two building blocks GlcA and GalNAc to the growing chondroitin chain. Complete or almost complete loss of CHSY1 results in temtamy preaxial brachydactyly syndrome (TPBS; MIM:605282), an autosomal recessive characterized by limb malformations, short stature, and hearing loss. Mutations in CHSY1 leading to loss of function include E33Sfs*34, G19_L28del, P539R and Q69* (Temtamy et al. 1998, Li et al. 2010).
Where:
  chondroitin(1)-core proteins = any of chondroitin(1)-BCAN, chondroitin(1)-BGN, chondroitin(1)-CSPG4, chondroitin(1)-CSPG5, chondroitin(1)-DCN, _NCAN, chondroitin(1)-VCAN
  chondroitin(1)-BCAN: with O-xylosyl-L-serine
  chondroitin(1)-BGN: with O-xylosyl-L-serine
  chondroitin(1)-CSPG4: with O-xylosyl-L-serine
  chondroitin(1)-CSPG5: with O-xylosyl-L-serine
  chondroitin(1)-DCN: with O-xylosyl-L-serine
  _NCAN: with O-xylosyl-L-serine
  chondroitin(1)-VCAN: with O-xylosyl-L-serine
  UDP-GlcA = UDP-alpha-D-glucuronate(3-)
  CHSY1 mutants = any of CHSY1 E33Sfs*2, CHSY1 G19_L28del, CHSY1 P539R, CHSY1 Q69*
  CHSY1 E33Sfs*2: with Replacement of residues 33 to 33 by S
  CHSY1 G19_L28del: with Deletion of residues 19 to 28
References, PMID: 11514575, 9823490, 21129728

Reaction 2: Defective CHSY1 does not transfer GalNAc to chondroitin
Failed reaction: it does not take place, and no products form. Normal inputs: UDP-GalNAc + chondroitin(2)-core proteins
Location: Golgi lumen
Defective catalyst: CHSY1 mutants [Golgi membrane], lacking its normal glucuronosyl-N-acetylgalactosaminyl-proteoglycan 4-beta-N-acetylgalactosaminyltransferase activity (EC 2.4.1.175)
Chondroitin sulfate synthase 1 (CHSY1) (Kitagawa et al. 2001) possesses both beta-1,3-glucuronate (GlcA) and beta-1,4-N-acetylgalactosamine (GalNAc) transferase activity, added alternatingly the two building blocks GlcA and GalNAc to the growing chondroitin chain. Complete or almost complete loss of CHSY1 results in temtamy preaxial brachydactyly syndrome (TPBS; MIM:605282), an autosomal recessive characterized by limb malformations, short stature, and hearing loss. Mutations in CHSY1 leading to loss of function include E33Sfs*34, G19_L28del, P539R and Q69* (Temtamy et al. 1998, Li et al. 2010).
Where:
  UDP-GalNAc = UDP-N-acetyl-D-galactosamine(2-)
  chondroitin(2)-core proteins = any of chondroitin(2)-BCAN, chondroitin(2)-BGN, chondroitin(2)-CSPG4, chondroitin(2)-CSPG5, chondroitin(2)-DCN, _NCAN, chondroitin(2)-VCAN
  chondroitin(2)-BCAN: with O-xylosyl-L-serine
  chondroitin(2)-BGN: with O-xylosyl-L-serine
  chondroitin(2)-CSPG4: with O-xylosyl-L-serine
  chondroitin(2)-CSPG5: with O-xylosyl-L-serine
  chondroitin(2)-DCN: with O-xylosyl-L-serine
  chondroitin(2)-VCAN: with O-xylosyl-L-serine
References, PMID: 11514575, 9823490, 21129728

Participating genes (8): BCAN, BGN, CHSY1, CSPG4, CSPG5, DCN, NCAN, VCAN